Pathway figure: Molecular mechanism and RNA modification with their functions in Macrophage
Paper: Emerging influence of RNA post-transcriptional modifications in the synovial homeostasis of rheumatoid arthritis. Madiha Fatima, et al. Front Immunol. 2024;15(NA). PMC11663879, F4
Candidate Homo sapiens genes, from OCR of the figure and alias matching: STAT1, YTHDF2, FTO, STAT6, ETS1, WTAP

Caption: Molecular mechanism and RNA modification with their functions in Macrophage. (A) FTO activates the NF-κB signalling pathway, boosting the mRNA stability of STAT1 and PPAR-γ through YTHDF2 participation, thereby promoting M1 macrophage activation. (B) FTO increases the mRNA stability of STAT1 and PPAR-γ, promoting M2 macrophage activation. (C) circ_0066715 up-regulated the expression of the target gene ETS1 and exerted a miRNA sponge-like impact of miR-486-5p. WTAP also contributes to the promotion of the expression of ETS1. m6A regulatory mechanism and the circRNA/miRNA/mRNA regulatory axis are involved in the polarisation process of RA macrophages
